Malonyl-CoA biosynthesis in Clostridium botulinum (strain Kyoto / Type A2)

Class: Lipid metabolism

Sub-pathway: malonyl-CoA from acetyl-CoA
Step 1 of 1: Acetyl-coenzyme A carboxylase carboxyl transferase subunit beta, gene accD (CLM_4087), UniProt C1FNJ8, EC 2.1.3.15
  N(6)-carboxybiotinyl-L-lysyl-[protein] + acetyl-CoA = N(6)-biotinyl-L-lysyl-[protein] + malonyl-CoA [RHEA:54728]
  Cofactors: Zn(2+)
  Location: Cytoplasm
  Evidence for the pathway: by sequence model
